Automatic matches of the figure's words to Homo sapiens gene names (unchecked): GPX4, RIPK1, RIPK3

Caption: Molecular pathways involved in necroinflammation. Necrotic renal cells release DAMPs and alarmins that activate DAMP or alarmin receptors on immune (and parenchymal) cells, respectively (). Activation of immune (and parenchymal) cells induces the secretion of numerous proinflammatory cytokines that in turn can induce several forms of regulated necrosis (e.g., necroptosis, pyroptosis). The necroptosis signaling pathway involves auto- and transphosphorylation of RIPK1 and RIPK3 and the recruitment of MLKL. Activation of caspase-1 induces release of IL-1β and IL-18, which causes inflammation. Certain DAMPs and proinflammatory cytokines, such as TNF-α or IL-8, directly activate neutrophils for the formation of NETs. NET formation expels large amounts of histones into the extracellular space. Extracellular histones have direct cytotoxic impact on renal cells and in addition induce TLR2-/TLR4- and NLRP3-related immune cell activation. GPX-4, glutathione peroxidase; MOMP, mitochondrial outer membrane permeabilization; p-MLKL, phospho-mixed lineage kinase domain-like; Ripk1, receptor-activating protein kinase 1; Ripk3, receptor-activating protein kinase 3.
Paper: Necroinflammation in Kidney Disease. Shrikant R. Mulay, et al. J Am Soc Nephrol. 2016 Jan;27(1):27-39. PMC4696588, F1
Pathway figure: Molecular pathways involved in necroinflammation
